Class: transporter

Members:
Electrogenic sodium bicarbonate cotransporter 1: SLC4A4 (solute carrier family 4 member 4)
Electrogenic sodium bicarbonate cotransporter 4: SLC4A5 (solute carrier family 4 member 5)
Electroneutral sodium bicarbonate cotransporter 1: SLC4A7 (solute carrier family 4 member 7)
Electroneutral sodium bicarbonate cotransporter 2: SLC4A10 (solute carrier family 4 member 10)
NBCBE: SLC4A8 (solute carrier family 4 member 8)
NaBC1: SLC4A11 (solute carrier family 4 member 11)

Target family: Sodium-dependent HCO3- transporters